# hsa-miR-3138

Organism: Mus musculus
Source: miRTarBase
Content: experimentally tested microRNA to target interactions; genes are those of the organism named

Weak evidence from HITS-CLIP聽, PMID 24038734 (2):
Ankrd69, Txlna
